Pathway figure: Long Noncoding RNA ZFPM2-AS1 Knockdown Restrains the Development of Retinoblastoma by Modulating the MicroRNA-515/HOXA1/Wnt/β-Catenin Axis.
Paper: Long Noncoding RNA ZFPM2-AS1 Knockdown Restrains the Development of Retinoblastoma by Modulating the MicroRNA-515/HOXA1/Wnt/β-Catenin Axis. Xueman Lyv, et al. Invest Ophthalmol Vis Sci. 2020 Jun;61(6):41. PMC7415309, F7
Possible Homo sapiens genes, matched automatically to the figure's text: ZFPM2-AS1, AGA2, HOXA1, CTNNB1

Caption: Schematic of the topic. ZFPM2-AS1 promotes the growth and metastasis of RB by sponging miR-515 to target HOXA1 via the Wnt/β-catenin signaling pathway.
